Curated chemical-gene interactions, Comparative Toxicogenomics Database
Organism: Labeo bata

Effects on cell and tissue processes:
- [bisphenol A affects triglyceride homeostasis] which results in increased abundance of the compound, in Serum (PMID 32800225)

Compound: Triglycerides (MeSH D014280)
